Calcium chloride (USP)
KEGG drug D02256
Also called: Calcium chloride hydrate (JP18); Calcium chloride dihydrate; Conclyte-Ca (TN)

## Properties
  Formula: CaCl2. 2H2O
  Exact mass: 145.9214
  Mol weight: 147.01

## Efficacy
  Antihypocalcemia, Supplement (calcium)

## Interactions
  Drug interaction

## Class
  Gastrointestinal agent
  DG01980  Calcium

## Classification
  Anatomical Therapeutic Chemical (ATC) classification > A ALIMENTARY TRACT AND METABOLISM > A12 MINERAL SUPPLEMENTS > A12A CALCIUM > A12AA Calcium > A12AA07 Calcium chloride
  Anatomical Therapeutic Chemical (ATC) classification > B BLOOD AND BLOOD FORMING ORGANS > B05 BLOOD SUBSTITUTES AND PERFUSION SOLUTIONS > B05X I.V. SOLUTION ADDITIVES > B05XA Electrolyte solutions > B05XA07 Calcium chloride
  Anatomical Therapeutic Chemical (ATC) classification > G GENITO URINARY SYSTEM AND SEX HORMONES > G04 UROLOGICALS > G04B UROLOGICALS > G04BA Acidifiers > G04BA03 Calcium chloride
  Therapeutic category of drugs in Japan > 3  Agents affecting metabolism > 32  Nutrients, tonics > 321  Calcium preparations > 3215  Calcium halides
  Risk category of Japanese OTC drugs > Third-class OTC drugs > Inorganic and organic chemicals > Calcium chloride
  Drug groups > Gastrointestinal agent > DG01980  Calcium > DG00137  Calcium chloride
  Drugs listed in the Japanese Pharmacopoeia > Chemicals

## Comment
  Therapeutic category: 3215
  ATC code: A12AA07 B05XA07 G04BA03
  Chemical structure group: DG00137
  Product (DG00137): D02256<JP/US>
  Product (mixture): D04109<JP> D04114<JP> D04424<JP> D05329<JP/US> D08812<JP> D08814<JP>

## Cross-references
  CAS: 10035-04-8
  PubChem: 7849315
  NIKKAJI: J2.635.496J
